Operon: ykuE to ykuC operon
Species: Bacillus subtilis 168
Database: SubtiWiki

Genes in order:
1. ykuE (BSU_14050): Mn/ Zn-dependent phosphatase
2. ldt (BSU_14040): L,D-transpeptidase
3. ykuC (BSU_14030): unknown
